Pathway figure: CXCL13 in prostate cancer
Paper: CXCL13 and Its Receptor CXCR5 in Cancer: Inflammation, Immune Response, and Beyond. Marcelo G. Kazanietz, et al. Front Endocrinol (Lausanne). 2019;10:471. PMC6639976, F5
Text mining of the figure suggests these Homo sapiens genes: CXCL13, CXCR5, PTEN

Caption: CXCL13 in prostate cancer. In prostate tumors, CXCL13 can be produced both by cancer cells as well as by cells in the tumor microenvironment, such as myofibroblasts. In prostate cancer cells, up-regulation of the kinase PKCε and loss of the tumor suppressor Pten (which leads to elevated PI3K activity) lead to the activation of the non-canonical NF-κB pathway, and transcriptionally activate the CXCL13 gene. CXCL13 produced in this autocrine manner, together with CXCL13 generated by stromal cells, may significantly impact on the tumorigenic and metastatic phenotypes of androgen-independent prostate cancer cells.
